Caption: Metabolic engineering of Clostridium acetobutylicum for n-butanol production. a Elimination of by-products formation (strain CAB1057) by gene deletion. ldhA lactate dehydrogenase, ctfAB acetoacetyl-CoA-acetate CoA-transferase, adc acetoacetate decarboxylase, ptb phosphotransbutyrylase, buk butyrate kinase, adhE2 bifunctional NAD+-dependent aldehyde and alcohol dehydrogenase. b Optimization of acetyl-CoA conversion to n-butanol (Strain CAB1060) using a chimeric pathway derived from three different microorganisms. Blue C. acetobutylicum; black E. coli, red C. kluyveri; Green boxes are Rex binding sites. atoB acetoacetyl-CoA thiolase/synthase, hbd1 NADP+-dependent 3-hydroxybutyryl-CoA dehydrogenase, crt crotonase, bcd-etfAB butyryl-CoA dehydrogenase
Paper: Reviving the Weizmann process for commercial n-butanol production. Ngoc-Phuong-Thao Nguyen, et al. Nat Commun. 2018;9:3682. PMC6134114, F1
Pathway figure: Metabolic engineering of Clostridium acetobutylicum for n-butanol production
